MNXR205621: reaction in the MetaNetX namespace

Reaction: N(6),N(6),N(6)-trimethyl-L-lysine (MNXM1486) = Protein N6,N6,N6-trimethyl-L-lysine (MNXM1563863) + H2O (WATER)
Not balanced or not checked.

The same reaction in each source database:
- VMH HMR_6978: Water + Protein N6,N6,N6-trimethyl-L-lysine => h + N6,N6,N6-Trimethyl-L-lysine
